Curated chemical-gene interactions, Comparative Toxicogenomics Database
Organism: organism not stated

Interactions in context:
- the compound affects the folding of and results in decreased activity of [MYC protein binds to MAX protein] (PMID 26474287)
- the compound inhibits the reaction [MYC protein binds to MAX protein] (PMID 26474287)

Compound: 10074-G5 (MeSH C534883)
